MNXR163636: long-chain fatty acid,[reduced NADPH---hemoprotein reductase]:oxygen oxidoreductase (omega-hydroxylating)

Reaction: Long-chain fatty acid (MNXM726858) + [Reduced NADPH---hemoprotein reductase] (MNXM728239) + O2 (MNXM735438) = [Oxidized NADPH---hemoprotein reductase] (MNXM729103) + omega-Hydroxy-long-chain fatty acid (MNXM743701) + H2O (WATER)
Not balanced or not checked.
EC numbers: 1.14.14.80 (long-chain fatty acid omega-monooxygenase)

The same reaction in each source database:
- KEGG R12072 (long-chain fatty acid,[reduced NADPH---hemoprotein reductase]:oxygen oxidoreductase (omega-hydroxylating)): Long-chain fatty acid + [Reduced NADPH---hemoprotein reductase] + Oxygen <=> omega-Hydroxy-long-chain fatty acid + [Oxidized NADPH---hemoprotein reductase] + H2O
